Drug: Brinolase (USAN)
KEGG drug D03157
Also called: Brinase (INN)

## Properties
* Source: Aspergillus oryzae

## Efficacy
* Fibrinolytic

## Class
* Blood modifier agent
* DG01950  Antithrombotic agent
* DG01707  Fibrinolytic

## Classification
* Anatomical Therapeutic Chemical (ATC) classification > B BLOOD AND BLOOD FORMING ORGANS > B01 ANTITHROMBOTIC AGENTS > B01A ANTITHROMBOTIC AGENTS > B01AD Enzymes > B01AD06 Brinase
* Drug groups > Blood modifier agent > DG01950  Antithrombotic agent > DG01707  Fibrinolytic

## Comment
* proteolytic enzyme
* ATC code: B01AD06

## Cross-references
* CAS: 9000-99-1
* PubChem: 17397311
